# dimethylallylcistransferase
KEGG ortholog K18114
Symbol: NDPS1
EC: 2.5.1.28

[Functional classification]
  KEGG Orthology (KO) > Not Included in Pathway or Brite > Unclassified: metabolism > Enzymes with EC numbers
  Enzymes > 2. Transferases > 2.5  Transferring alkyl or aryl groups, other than methyl groups > 2.5.1  Transferring alkyl or aryl groups, other than methyl groups (only sub-subclass identified to date) > 2.5.1.28  dimethylallylcistransferase

[Cross-references]
  GO: 0047863

[References]
  Schilmiller AL et al. Monoterpenes in the glandular trichomes of tomato are synthesized from a neryl diphosphate precursor rather than geranyl diphosphate. Proc Natl Acad Sci U S A 106:10865-70 (2009) doi:10.1073/pnas.0904113106
